TRPM4 (Homo sapiens): relations recorded in PhosphoSitePlus

TRPM4 has its phosphorylation controlled by CSNK1E [PMID 25231975]; PRKCA [PMID 15590641].